Ig lambda chain V-II region MGC (gene IGLV2-8, UniProt P01709, HMDBP01839)

Organism: Homo sapiens
Type: enzyme
General function: Involved in antigen binding
Domains: V-set (PF07686)

Associated metabolites
Pyroglutamic acid

References
PMID 4415202, PMID 812801, PMID 2515285